Tbxa2r (MGI:MGI:98496)
Organism: Mus musculus
Type: Gene Ontology causal activity model

Annotated activities:
- Tbxa2r acts causally upstream of or within inflammatory response [mutant phenotype: PMID 15834430]
- Tbxa2r acts causally upstream of or within response to lipopolysaccharide [mutant phenotype: PMID 15834430]
- Tbxa2r acts causally upstream of or within positive regulation of smooth muscle contraction [direct assay: PMID 12925702]
- Tbxa2r acts causally upstream of or within regulation of vasoconstriction [genetic interaction: PMID 14627611]
- Tbxa2r has thromboxane receptor activity [direct assay: PMID 1375456]